A KEGG ortholog group

Diseases
* Charcot-Marie-Tooth disease (H00264)
* Agenesis of the corpus callosum with peripheral neuropathy (H00816)

Functional classification
* KEGG Orthology (KO) > Brite Hierarchies > Protein families: signaling and cellular processes > Transporters
* Transporters > Solute carrier family (SLC) > SLC12: Electroneutral cation-coupled Cl cotransporter

Name of this ortholog: solute carrier family 12 (potassium/chloride transporter), member 4/6
KEGG ortholog K14427
Symbol: SLC12A4_6, KCC1_3

Genes in model organisms
* Homo sapiens (human): SLC12A4, SLC12A6
* Mus musculus (house mouse): Slc12a6, Slc12a4
* Drosophila melanogaster (fruit fly): kcc
* Caenorhabditis elegans (nematode): kcc-2, kcc-1
* Rattus norvegicus (rat): Slc12a4, Slc12a6
* Danio rerio (zebrafish): slc12a6, slc12a4

Cross-references
* GO: 0015379
* TC: 2.A.30.1.13 2.A.30.1.15 2.A.30.1.17

References
* Gillen CM et al. Molecular cloning and functional expression of the K-Cl cotransporter from rabbit, rat, and human. A new member of the cation-chloride cotransporter family. J Biol Chem 271:16237-44 (1996) PMID:8663127
* Race JE et al. Molecular cloning and functional characterization of KCC3, a new K-Cl cotransporter. Am J Physiol 277:C1210-9 (1999) doi:10.1152/ajpcell.1999.277.6.C1210
